Proposed model for HCV-induced AR activation
Hepatitis C Virus Core Protein Augments Androgen Receptor-Mediated Signaling . Tatsuo Kanda, et al. J Virol. 2008 Nov;82(22):11066-11072. PMC2573245, FIG. 6

Proposed model for HCV-induced AR activation. Inflammatory cytokine IL-6 activates STAT3 signaling. HCV also enhances the phosphorylation of Tyr-705 and Ser-727 of STAT3 through the core protein and enhances AR expression. AG490, a JAK-1 protein inhibitor, inhibits the JAK/STAT signaling pathway, suggesting an association of STAT3 as a downstream modulator.
